A compound

[Reactions]
S-Adenosyl-L-methionine + NAD+ <=> 5'-Methylthioadenosine + this compound (R13435, EC 2.5.1.161)

The compound described above: (4aR,7S)-2-(Adenosyl(5')diphospho(5)ribosyl)-7-amino-4-carbamoyl-4a,5,6,7-tetrahydro-2H-cyclopenta[c]pyridine-7-carboxylate
KEGG compound C22998
